INMT (Homo sapiens): relations recorded in Comparative Toxicogenomics Database
Pathway Commons computed the links between genes from records about chemicals. Many just mean that two genes share a chemical or a treatment in the cited papers.

INMT has its expression controlled by NOG [PMID 27188386].
INMT is affected by benzo[a]pyrene [PMID 27901495]; benzo[a]pyrene diol epoxide I [PMID 20382639]; bisphenol A [PMID 27685785, 34947998]; dexamethasone [PMID 25047013]; dorsomorphin [PMID 27188386]; nickel atom [PMID 24768652, 25583101]; phenylmercury acetate [PMID 27188386]; triadimefon [PMID 26705709]; tungsten molecular entity [PMID 28666766]; valproic acid [PMID 26272509, 27188386, 28001369].